Reaction: pyruvate (MNXM23) + L-glyceraldehyde (MNXM7478) = 2-dehydro-3-deoxy-L-galactonate (MNXM91910)
Mass and charge balanced.
Compounds:
- pyruvate (MNXM23; chebi:15361), C3H3O3, charge -1, SMILES CC(=O)C(=O)[O-]
- L-glyceraldehyde (MNXM7478; chebi:27975), C3H6O3, charge 0, SMILES O=C[C@@H](O)CO
- 2-dehydro-3-deoxy-L-galactonate (MNXM91910; chebi:75545), C6H9O6, charge -1, SMILES O=C([O-])C(=O)C[C@H](O)[C@@H](O)CO

The same reaction in each source database:
- KEGG: 2-Dehydro-3-deoxy-L-galactonate <=> Pyruvate + L-Glyceraldehyde
- MetaCyc: 2-dehydro-3-deoxy-L-galactonate <=> L-glyceraldehyde + pyruvate
- Rhea: 2-dehydro-3-deoxy-L-galactonate = L-glyceraldehyde + pyruvate
- SABIO-RK: 2-Dehydro-3-deoxy-L-galactonate = Pyruvate + L-Glyceraldehyde
- ModelSEED: 2-keto-3-deoxy-L-galactonate = Pyruvate + L-Glycerose

Names: 2-dehydro-3-deoxy-L-galactonate L-glyceraldehyde-lyase (pyruvate-forming); 2-keto-3-deoxy-L-galactonate aldolase; RXN-11381.c; L-threo-3-deoxy-hexylosonate aldolase
EC numbers: 4.1.2.54 (L-threo-3-deoxy-hexylosonate aldolase)
Source identifiers: KEGG R10550, MetaCyc RXN-11381, Rhea 38107, SABIO-RK 15397, ModelSEED rxn21750
MetaNetX MNXR113881
